Equation: (2E,6E)-farnesyl diphosphate = (+)-epi-isozizaene + diphosphate
Left side:
- (2E,6E)-farnesyl diphosphate [2-trans,6-trans-farnesyl diphosphate(3−)]: CHEBI:175763; formula C15H25O7P2, charge -3; SMILES CC(C)=CCC/C(C)=C/CC/C(C)=C/COP(=O)([O-])OP(=O)([O-])[O-]
Right side:
- (+)-epi-isozizaene: CHEBI:51458; formula C15H24, charge 0; SMILES CC1=C2CC[C@H](C)[C@]23CC[C@@H](C3)C1(C)C
- diphosphate [diphosphate(3−)]: CHEBI:33019; formula HO7P2, charge -3; SMILES O=P([O-])([O-])OP(=O)([O-])O
Reaction SMILES (left to right): CC(C)=CCC/C(C)=C/CC/C(C)=C/COP(=O)([O-])OP(=O)([O-])[O-]>>[H][C@]12CC[C@]3(C1)/C(=C(/C)C2(C)C)CC[C@@H]3C.O=P([O-])([O-])OP(=O)([O-])O
Status: approved, chemically balanced.

Enzymes curated in Swiss-Prot (1 proteins, 1 organisms):
- Streptomyces coelicolor (strain ATCC BAA-471 / A3(2) / M145): cyc1 (Q9K499)

Literature: PMID:16669656, PMID:18234666

Enzyme classification: EC 4.2.3.37, epi-isozizaene synthase
Gene Ontology function: GO:0052680 epi-isozizaene synthase activity
Cross-references: MetaCyc RXN-9349; KEGG R07830
Rhea entry RHEA:25992.
